MNXR146621: UDP-3-O-(3-hydroxymyristoyl)glucosamine acyltransferase

Reaction: UDP-3-O-[(3R)-3-hydroxytetradecanoyl]-alpha-D-glucosamine (MNXM1364403) + (3R)-3-Hydroxytetradecanoyl-[acyl-carrier protein] (MNXM728567) = UDP-2,3-bis(3-hydroxytetradecanoyl)glucosamine (MNXM727269) + acyl carrier protein
Not balanced or not checked.
Compounds:
- UDP-3-O-[(3R)-3-hydroxytetradecanoyl]-alpha-D-glucosamine (MNXM1364403; chebi:71573), C29H50N3O18P2, charge -1, SMILES CCCCCCCCCCC[C@@H](O)CC(=O)O[C@@H]1[C@@H]([NH3+])[C@@H](OP(=O)([O-])OP(=O)([O-])OC[C@H]2O[C@@H](N3C=CC(=O)NC3=O)[C@H](O)[C@@H]2O)O[C@H](CO)[C@H]1O
- (3R)-3-Hydroxytetradecanoyl-[acyl-carrier protein] (MNXM728567; keggC:C04688), C14H27O2S*, charge 0, SMILES [*]SC(=O)C[C@H](O)CCCCCCCCCCC
- UDP-2,3-bis(3-hydroxytetradecanoyl)glucosamine (MNXM727269; biggM:u23ga), C43H75N3O20P2, charge -2, SMILES CCCCCCCCCCCC(O)CC(=O)NC1C(OP(=O)([O-])OP(=O)([O-])OCC2OC(N3C=CC(=O)NC3=O)C(O)C2O)OC(CO)C(O)C1OC(=O)CC(O)CCCCCCCCCCC
- acyl carrier protein (named as in the source reaction)
EC numbers: 2.3.1.191 (UDP-3-O-(3-hydroxymyristoyl)glucosamine N-acyltransferase)

The same reaction in each source database:
- BiGG U23GAAT (UDP-3-O-(3-hydroxymyristoyl)glucosamine acyltransferase): Acyl carrier protein + H+ + UDP-2,3-bis(3-hydroxytetradecanoyl)glucosamine = (R)-3-Hydroxytetradecanoyl-[acyl-carrier protein] + UDP-3-O-(3-hydroxytetradecanoyl)-D-glucosamine
